Pathway figure: NSCLC: from tumorigenesis, immune checkpoint misuse to current and future targeted therapy
Paper: NSCLC: from tumorigenesis, immune checkpoint misuse to current and future targeted therapy. Leona Raskova Kafkova, et al. Front Immunol. 2024;15(NA). PMC10879685, F2
Candidate Homo sapiens genes, from OCR of the figure and alias matching: FGF1, FGFR1, EGF, EGFR, IFNR, STAT3, STAT1, IRF1, MYC, CD4, APC, CD80, CD86, CD28, LCK, RASGRP1, PTEN, PLCG1, GRB2, PDK1, VAV1, CDC42, MTOR, GATA3

Caption: PD1/PD-L1 signaling Interaction of APC, tumor or other cells-expressing PD-L1 (PD-L2) with PD-1 leads to phosphorylation of PD-1 cytoplasmic domain containing two motifs - ITIM-pY223 (white band in PD-1 cytoplasmic domain) and ITSM-pY248 (red band in PD-1 cytoplasmic domain), of which ITSM is crucial for activation of SHP2 phosphatase. SHP2 inhibits two pathways involved in the regulation of T cell differentiation, proliferation, and activation. The first pathway is antigen-dependent and is activated by MHC-peptide-TCR/CD4/8 interaction where SHP2 suppress Lck and ZAP70 kinases signaling through PLCγ to three pathways MAPK/ERK/AP-1, PIP3/IP3/Calcineurin/NFATc, and PIP3/DAG/PKCΘ/NF-κB. The second pathway, PI3K/Akt, is antigen-independent, and here SHP-2 suppresses PIP2 phosphorylation. In tumor cells, PD-L1 expression positively correlates with the activity of MAPK/ERK signaling pathway, where SHP-2 is its positive regulator. SHP-2 binds to autophosphorylated growth factor receptors, Grb2-associated binder proteins, and signal regulatory protein α that are tyrosine-phosphorylated. Mutations in SHP-2 and other proteins in this signaling pathway, found in many different cancers, are connected with increased MAPK/ERK activity resulting in increased PD-L1 expression and thus tumor cell-controlled suppression of surrounding immune cells within TME and finally, they support tumorigenesis. Membrane-bound PD-L1 can be modified by HDAC-2 and transferred into the nucleus, where promotes transcription of genes involved in antigen presentation, NF-κB signaling, immune checkpoints, inflammation, proper chromatid segregation and pyroptosis
